Organism: Rattus norvegicus
Source: PhosphoSitePlus regulatory sites

Modified sites with a known effect (1):
- S379 phosphorylation: TDDEVREsRLSFTAY | domain Neur_chan_memb | function: protein conformation | PMID 23834509

Protein: Glra3 (glycine receptor, alpha 3)
Protein type: Membrane protein, integral; Membrane protein, multi-pass; Transporter; Transporter, ion channel
UniProt: P24524
